(25R)-3beta-hydroxycholest-5-en-7-one-26-al + 2 reduced [adrenodoxin] + O2 + H(+) = (25R)-3beta-hydroxycholest-5-en-7-one-26-oate + 2 oxidized [adrenodoxin] + H2O
Rhea reaction RHEA:47380

Participants:
- (25R)-3beta-hydroxycholest-5-en-7-one-26-al [(25R)-3β-hydroxycholest-5-en-7-one-26-al]: CHEBI:87677; formula C27H42O3, charge 0; SMILES C[C@H](CCC[C@@H](C)C=O)[C@H]1CC[C@H]2[C@@H]3C(=O)C=C4C[C@@H](O)CC[C@]4(C)[C@H]3CC[C@]12C
- O2 [dioxygen]: CHEBI:15379; formula O2, charge 0; SMILES O=O
- H(+) [hydron]: CHEBI:15378; formula H, charge 1; SMILES [H+]
- 2 x reduced [adrenodoxin]: GENERIC:9998; reactive part [2Fe-2S](1+) (CHEBI:33738)
- (25R)-3beta-hydroxycholest-5-en-7-one-26-oate [(25R)-3β-hydroxycholest-5-en-7-one-26-oate]: CHEBI:87678; formula C27H41O4, charge -1; SMILES C[C@H](CCC[C@@H](C)[C@H]1CC[C@H]2[C@@H]3C(=O)C=C4C[C@@H](O)CC[C@]4(C)[C@H]3CC[C@]12C)C(=O)[O-]
- H2O [water]: CHEBI:15377; formula H2O, charge 0; SMILES O
- 2 x oxidized [adrenodoxin]: GENERIC:9999; reactive part [2Fe-2S](2+) (CHEBI:33737)
Reaction SMILES (left to right): [H]C(=O)[C@H](C)CCC[C@@H](C)[C@@]1([H])CC[C@]2([H])[C@]1(C)CC[C@@]1([H])[C@@]2([H])C(=O)/C=C2/C[C@@H](O)CC[C@@]21C.S1[Fe]S[Fe+]1.S1[Fe]S[Fe+]1.O=O.[H+]>>[H][C@]12CC[C@@]3(C)[C@@]([H])(CC[C@]3([H])[C@H](C)CCC[C@@H](C)C(=O)[O-])[C@]1([H])C(=O)/C=C1/C[C@@H](O)CC[C@@]12C.S1[Fe+]S[Fe+]1.S1[Fe+]S[Fe+]1.[H]O[H]
Status: approved, chemically balanced.

Enzymes curated in Swiss-Prot (4 proteins, 4 organisms):
- Homo sapiens (Human): CYP27A1, Sterol 26-hydroxylase, mitochondrial (Q02318; physiological direction left-to-right; experimental; PMID:21411718)
- Mus musculus (Mouse): Cyp27a1, Sterol 26-hydroxylase, mitochondrial (Q9DBG1; physiological direction left-to-right; by similarity)
- Oryctolagus cuniculus (Rabbit): CYP27A1, Sterol 26-hydroxylase, mitochondrial (P17177; physiological direction left-to-right; by similarity)
- Rattus norvegicus (Rat): Cyp27a1, Sterol 26-hydroxylase, mitochondrial (P17178; physiological direction left-to-right; by similarity)

Literature: PMID:21411718
